3-oxo-5alpha-steroid:(acceptor) delta4-oxidoreductase
KEGG reaction R02643

## Equation
3-Oxo-5alpha-steroid + Acceptor <=> 3-Oxo-Delta4-steroid + Reduced acceptor

## Compounds
* Acceptor (C00028)
* Reduced acceptor (C00030)
* 3-Oxo-Delta4-steroid (C00619, C19H28O)
* 3-Oxo-5alpha-steroid (C02940, C19H30O)

## Substrate-product pairs
* 3-Oxo-Delta4-steroid / 3-Oxo-5alpha-steroid (RC00145)

## Enzymes
* 3-oxo-5alpha-steroid 4-dehydrogenase (acceptor) (EC 1.3.99.5)

## Comment
* general reaction

## Cross-references
* RHEA: 13808
